Regulon: CitR regulon
Organism: Bacillus licheniformis DSM 13
Source: RegPrecise 3
Regulator type: Transcription factor
Regulation mode: repressor
Size: 2 genes in 2 operons
Method: comparative genomics reconstruction; positions are relative to the first gene's start codon
Biological process: Citrate metabolism
Regulator family: LysR
Regulator locus tag: BLi01009
Regulog: CitR - Bacillales

Regulated operons:
Operon citA
  Site: TGATTAATTTTATTAATCA at -99 (score 6.6)
  citA (BLi01010): Citrate synthase (si) (EC 2.3.3.1)
Operon citR
  Site: TGATTAATAAAATTAATCA at -30 (score 6.6)
  citR (BLi01009): Transcriptional regulator of citrate synthase, LysR family
